# Levothyroxine sodium anhydrous
KEGG compound C08212

Properties
  Formula: C15H10I4NO4. Na
  Exact mass: 798.6686
  Mol weight: 798.85

Comment
  Same as: D11113

Cross-references
  CAS: 55-03-8
  PubChem: 10411
  NIKKAJI: J61.561G
